tetrapyrrole biosynthesis II (from glycine) (MetaCyc pathway; reactions matched in BKMS-react)

1. succinyl-CoA + glycine = 5-aminolevulinate + CoA + CO2
   enzyme: 5-aminolevulinate synthase (EC 2.3.1.37) [Homo sapiens ALAS2, ALAS1; Mus musculus Alas2, Alas1; Saccharomyces cerevisiae S288C HEM1]
   note: natural substrates
   ids: KEGG R00830; MetaCyc 5-AMINOLEVULINIC-ACID-SYNTHASE-RXN; BRENDA BR44037
2. 2 5-aminolevulinate = porphobilinogen + 2 H2O
   enzyme: porphobilinogen synthase (EC 4.2.1.24) [Homo sapiens ALAD; Mus musculus Alad; Saccharomyces cerevisiae S288C HEM2; Escherichia coli K-12 hemB; Arabidopsis thaliana HEMB1, HEMB2; Bacillus subtilis subsp. subtilis str. 168 hemB]
   note: natural substrates
   ids: KEGG R00036; MetaCyc PORPHOBILSYNTH-RXN; SABIO-RK 627; BRENDA BR22826
3. 4 porphobilinogen + H2O = hydroxymethylbilane + 4 NH3
   enzyme: hydroxymethylbilane synthase (EC 2.5.1.61) [Homo sapiens HMBS; Mus musculus Hmbs; Saccharomyces cerevisiae S288C HEM3; Escherichia coli K-12 hemC; Arabidopsis thaliana HEMC; Bacillus subtilis subsp. subtilis str. 168 hemC]
   note: multi-step reaction; natural substrates, multi-step reaction
   ids: KEGG R00084; MetaCyc OHMETHYLBILANESYN-RXN; SABIO-RK 669; BRENDA BR44288
4. hydroxymethylbilane = uroporphyrinogen III + H2O
   enzyme: uroporphyrinogen-III synthase (EC 4.2.1.75) [Homo sapiens UROS; Mus musculus Uros; Saccharomyces cerevisiae S288C HEM4; Escherichia coli K-12 hemD; Arabidopsis thaliana UROS; Bacillus subtilis subsp. subtilis str. 168 hemD]
   note: natural substrates
   ids: KEGG R03165; MetaCyc UROGENIIISYN-RXN; BRENDA BR452
Gene names in square brackets are Swiss-Prot proteins with that EC number.